MNXR147758: 1,2-diacyl-sn-glycerol:sterol O-acyltransferase

Reaction: Cholesterol ester + 1-Acylglycerol = cholesterol + 1,2-Diacyl-sn-glycerol
Not balanced or not checked.
Compounds:
- Cholesterol ester (MNXM1108466; keggC:C02530), C28H45O2*, charge 0, SMILES [*]C(=O)O[C@H]1CC[C@@]2(C)C(=CC[C@H]3[C@@H]4CC[C@H]([C@H](C)CCCC(C)C)[C@@]4(C)CC[C@@H]32)C1
- 1-Acylglycerol (MNXM733607; keggC:C01885), C4H7O4*, charge 0, SMILES [*]C(=O)OCC(O)CO
- cholesterol (MNXM726122; chebi:16113), C27H46O, charge 0, SMILES CC(C)CCC[C@@H](C)[C@H]1CC[C@H]2[C@@H]3CC=C4C[C@@H](O)CC[C@]4(C)[C@H]3CC[C@]12C
- 1,2-Diacyl-sn-glycerol (MNXM738570; keggC:C00641), C5H6O5*2, charge 0, SMILES [*]C(=O)OCC(CO)OC([*])=O
EC numbers: 2.3.1.73 (diacylglycerol--sterol O-acyltransferase)

The same reaction in each source database:
- KEGG R02692 (1,2-diacyl-sn-glycerol:sterol O-acyltransferase): 1,2-Diacyl-sn-glycerol + Cholesterol <=> 1-Acylglycerol + Cholesterol ester
